L-ala-L-thr (cpd29699) in ModelSEED biochemistry

formula C7H14N2O4, charge 0

Formed in:
- H2O [inside] + ATP [inside] + L-ala-L-thr [outside] => ADP [inside] + Phosphate [inside] + H+ [inside] + L-ala-L-thr [inside] (rxn30270)
- L-ala-L-thr [inside] <=> L-ala-L-thr [outside] (rxn30271)
Consumed in:
- H2O + L-ala-L-thr <=> L-Alanine + L-Threonine (rxn30242)